Malonyl-CoA biosynthesis in Desulfitobacterium hafniense (strain DSM 10664 / DCB-2)

Class: Lipid metabolism

Sub-pathway: malonyl-CoA from acetyl-CoA
Step 1 of 1: Acetyl-coenzyme A carboxylase carboxyl transferase subunit alpha, gene accA (Dhaf_2414), UniProt B8FTK8, EC 2.1.3.15
  N(6)-carboxybiotinyl-L-lysyl-[protein] + acetyl-CoA = N(6)-biotinyl-L-lysyl-[protein] + malonyl-CoA [RHEA:54728]
  Location: Cytoplasm
  Evidence for the pathway: by sequence model
Step 1 of 1: Acetyl-coenzyme A carboxylase carboxyl transferase subunit beta, gene accD (Dhaf_2413), UniProt B8FTK7, EC 2.1.3.15
  N(6)-carboxybiotinyl-L-lysyl-[protein] + acetyl-CoA = N(6)-biotinyl-L-lysyl-[protein] + malonyl-CoA [RHEA:54728]
  Cofactors: Zn(2+)
  Location: Cytoplasm
  Function: Component of the acetyl coenzyme A carboxylase (ACC) complex. Biotin carboxylase (BC) catalyzes the carboxylation of biotin on its carrier protein (BCCP) and then the CO(2) group is transferred by the transcarboxylase to acetyl-CoA to form malonyl-CoA.
  Evidence for the pathway: by sequence model
